Biosynthesis of ergometrinine in Claviceps purpurea

Organism: Claviceps purpurea (NCBI taxon 5111)
Biosynthetic class: NRPS, Type I
Locus: EU730584.1
Annotation: completeness unknown, quality questionable, entry retired (Reference sequence contains only a single gene).

Compounds
ergometrinine: C19H23N3O2, 325.1790 Da; SMILES [H][C@](C)(CO)NC(=O)[C@@H]1CN(C)[C@]2([H])CC3=CNC4=CC=CC(=C34)C2=C1; database ids npatlas:NPA011882

Annotated genes
ctg1_orforf000000

References: PMID 19139103